Organism: Homo sapiens

Regulation collected from pathway and interaction resources:
GRB2 (Growth factor receptor-bound protein 2) activates [this gene product] [DIP, DOMINO, ELM, HINT, HPRD, HuRI, InnateDB, IntAct, KEGG, Lit-BM-17, NetPath, SIGNOR, SPIKE, Wang; PMID 19523899, 10913131, 11314042, 10391903, 11027663, 11782427, 16253990, 19172738, 21706016, 33961781, 10068651, 11882361, 20936779, 25416956, 31515488, 32296183, 15143164, 19380743, 10973965, 15010462, 16371368, 9973481, 24737791, 16199887, 17145710]
PTPN11 (Tyrosine-protein phosphatase non-receptor type 11) activates (majority of sources) or inhibits [this gene product] [Cui2007, DEPOD, HINT, HPRD, InnateDB, IntAct, Lit-BM-17, NetPath, SIGNOR, SPIKE, SignaLink3, Wang; PMID 10068651, 11812650, 11334882, 15170389, 16253990, 19172738, 19909739, 11287610, 11027663, 11782427, 21636860, 10391903, 10871282, 12135708, 14982882, 15356145, 10973965, 11572860, 15010462, 18725415, 18950707, 9885561, 17145710, 23331499]
ZAP70 (Tyrosine-protein kinase ZAP-70) activates [this gene product] [HPRD, HPRD-phos, Kinexus, NetPath, PhosphoPoint, PhosphoSite, SIGNOR, SPIKE, TCRcuration, Wang, iPTMnet, phosphoELM; PMID 11572860, 15170389, 11334882, 18644434, 23980151, 12640133, 23109003]
SRC (Proto-oncogene tyrosine-protein kinase Src) activates [this gene product] [Cui2007, HPRD, Li2012, NetPath, PhosphoPoint, SPIKE, Wang, phosphoELM; PMID 10391903, 11640929, 9885561, 12464621]
GRAP2 acts on [this gene product] [TCRcuration; PMID 11572860, 12640133, 23109003]
LAT (Linker for activation of T-cells family member 1) acts on [this gene product] [HPRD, NetPath, SPIKE, TCRcuration, Wang; PMID 11572860, 12640133, 23109003]
LYN (Tyrosine-protein kinase Lyn) activates [this gene product] [HPRD, NetPath, PhosphoPoint, SPIKE, Wang; PMID 11971018, 19171907, 18950707]
MAPK1 (Mitogen-activated protein kinase 1) inhibits (majority of sources) or activates [this gene product] [HINT, HPRD, HPRD-phos, NetPath, PhosphoPoint, PhosphoSite, SIGNOR, SPIKE, Wang, iPTMnet, phosphoELM; PMID 14530346, 15356145, 12008033]
MAPK3 (Mitogen-activated protein kinase 3) inhibits (majority of sources) or activates [this gene product] [HINT, HPRD, HPRD-phos, NetPath, PhosphoNetworks, PhosphoPoint, PhosphoSite, SIGNOR, SPIKE, Wang, iPTMnet, phosphoELM; PMID 14530346, 15356145, 12008033]
PTPN6 (Tyrosine-protein phosphatase non-receptor type 6) acts on [this gene product] [Cui2007, DEPOD, HPRD, NetPath, SPIKE, Wang; PMID 11812650, 11895767, 19171907]
SYK (Tyrosine-protein kinase SYK) activates [this gene product] [HPRD, KEGG, Li2012, NetPath, PhosphoPoint, SPIKE, Wang; PMID 11895767, 16371368, 18950707]
AKT1 (RAC-alpha serine/threonine-protein kinase) inhibits [this gene product] [HINT, HPRD, HPRD-phos, InnateDB, Kinexus, PhosphoPoint, PhosphoSite, SIGNOR, iPTMnet, phosphoELM; PMID 11782427, 34941261]
E2F1 (Transcription factor E2F1) activates [this gene product] [ACSN, SPIKE; PMID 15574337, 18319725]
E2F2 (Transcription factor E2F2) activates [this gene product] [ACSN, SPIKE; PMID 15574337, 18319725]
E2F3 (Transcription factor E2F3) activates [this gene product] [ACSN, SPIKE; PMID 15574337, 18319725]
IL6ST (Interleukin-6 receptor subunit beta) activates [this gene product] [SignaLink3, Wang; PMID 10068651, 23331499]
JAK2 (Tyrosine-protein kinase JAK2) activates [this gene product] [HPRD, PhosphoSite, REACH, SIGNOR, Sparser, Wang, iPTMnet, phosphoELM; PMID 18644434, 21183952]
CSF3 (Granulocyte colony-stimulating factor) activates [this gene product] [REACH, Wang; PMID 18644434]
IL2 (Interleukin-2) acts on [this gene product] [RLIMS-P, Wang; PMID 27025927]
LCK (Tyrosine-protein kinase Lck) activates [this gene product] [HPRD, PhosphoPoint, SPIKE, Wang; PMID 11572860]
MAPK4 (Mitogen-activated protein kinase 4) acts on [this gene product] [HPRD, NetPath, PhosphoPoint, SPIKE, Wang; PMID 12008033]
Signalling regulators without a cited paper, each activates [this gene product]: CAMK2A, CBLB, CITED1, ELF3, PRKD1 [Cui2007, Wang]; CD28, CD80, CD86, IL6, IL6R, LMO4 [Wang]; FYN [KEGG, Reactome, Wang]; HCK [KEGG, Wang, iPTMnet]; SLK, SYNM [KEGG]
Signalling regulators without a cited paper, each acts on [this gene product]: PDK1 [HPRD, PhosphoSite, phosphoELM]
Signalling regulators without a cited paper, each inhibits [this gene product]: RHOA [Wang]
FOXP3 (Forkhead box protein P3) regulates transcription of [this gene product] [HTRIdb; PMID 20554955]
hsa-let-7g targets the mRNA of [this gene product] [miRTarBase; PMID 21868760]
Phosphorylation at Ser121 by AKT1 [KEA; PMID 11782427]
Phosphorylation at Ser159 by AKT1 [HPRD, KEA, PhosphoSite, SIGNOR, phosphoELM; PMID 11782427]; PDK1 [HPRD, PhosphoSite, phosphoELM]
Phosphorylation at Tyr576 by ZAP70 [KEA; PMID 11572860]
Phosphorylation at Ser585 by MAPK3 [KEA; PMID 15356145]; MAPK1 [KEA; PMID 15356145]
Dephosphorylation at Tyr614 by PTPN11 [SIGNOR; PMID 15170389]
Phosphorylation at Tyr614 by ZAP70 [HPRD, KEA, PhosphoSite, SIGNOR, phosphoELM; PMID 11572860, 15170389]; PTPN11 [SIGNOR; PMID 15170389]
Phosphorylation at Ser623 by MAPK3 [HPRD, KEA, PhosphoNetworks, PhosphoSite, SIGNOR, phosphoELM; PMID 15356145]; MAPK1 [HPRD, KEA, PhosphoSite, SIGNOR, phosphoELM; PMID 15356145]
Phosphorylation at Tyr643 by JAK2 [HPRD, PhosphoSite, REACH, SIGNOR, Sparser, phosphoELM; PMID 18644434]
Binding partners, no direction known: AR [Cui2007, Wang]; ARF4 [Cui2007, Wang]; CAV1 [Cui2007, Wang]; CRKL [HPRD, Lit-BM-17, NetPath, SPIKE, Wang; PMID 11334882, 10871282]; EGFR [HINT, IntAct, SPIKE; PMID 16253990, 19172738, 31585087, 17145710]; EPPK1 [Cui2007, Wang]; ERRFI1 [Cui2007, Wang]; GRAP2 [HINT, HPRD, HuRI, IntAct, SPIKE, Wang; PMID 12176364, 33961781, 11997510, 32296183, 12640133]; H3-4 [Cui2007, Wang]; HTT [Cui2007, Wang]; INPPL1 [Cui2007, Wang]; KAT7 [Cui2007, Wang]; KIT [SPIKE, Wang; PMID 16873377]; KRT17 [Cui2007, Wang]; KRT7 [Cui2007, Wang]; KRT8 [Cui2007, Wang]; NCK1 [Cui2007, Wang]; NCK2 [Cui2007, Wang]; PIK3C2B [Cui2007, Wang]; PITPNA [Cui2007, Wang]; PLCG2 [HPRD, KEGG, NetPath; PMID 12135708, 17053833]; PLEC [Cui2007, Wang]; PLSCR1 [Cui2007, Wang]; PPP3CA [NetPath, SPIKE; PMID 18586679]; PRKAR1A [Cui2007, Wang]; PTK6 [Cui2007, Wang]; SENP1 [Cui2007, Wang]; SH3BGRL [Cui2007, Wang]; SMAD4 [Cui2007, Wang]; SNRPD2 [Cui2007, Wang]
Binding partners, no direction known: SOCS1 [Cui2007, Wang]; SOCS3 [Cui2007, Wang]; STAT5A [Cui2007, Wang]; SUFU [Cui2007, Wang]; TNFRSF11A [HPRD, NetPath; PMID 15750601, 19171907]; UBE3A [Cui2007, Wang]; VAV1 [Cui2007, Wang]; VAV3 [Cui2007, Wang]; YWHAB [HINT, IntAct, Lit-BM-17, SPIKE; PMID 19172738, 33961781]; ZEB1 [Cui2007, Wang]; ZPR1 [Cui2007, Wang]

Intercellular roles and location: intracellular, plasma membrane
NetPath pathways: B cell receptor (BCR); Epidermal growth factor receptor (EGFR); Interleukin-2 (IL-2); Interleukin-3 (IL-3); Interleukin-4 (IL-4); Interleukin-6 (IL-6); Kit Receptor; Oncostatin-M (OSM); Prolactin; Receptor activator of nuclear factor kappa-B ligand (RANKL); T Cell Receptor (TCR); Thymic stromal lymphopoietin (TSLP)
SignaLink pathways: Receptor tyrosine kinase; T-cell receptor

Target: GAB2
Identifier: Q9UQC2
Protein name: GRB2-associated-binding protein 2